LDHAL6A (Homo sapiens): relations recorded in Recon X
Pathway Commons derived these pairs by rule from the database's reactions. Any PMIDs belong to those reactions, and may not test the pair.

LDHAL6A catalyses a step that follows the step catalysed by ALDH1A1 [PMID 2296157, 2440048, 6487654, 11377399, 15240094, 15987839]; ALDH1A2 [PMID 2296157, 2440048, 6487654, 11377399, 15240094, 15987839]; ALDH1A3 [PMID 2296157, 2440048, 6487654, 11377399, 15240094, 15987839]; ALDH3A1 [PMID 2296157, 2440048, 6487654, 11377399, 15240094, 15987839]; ALDH3A2 [PMID 2296157, 2440048, 6487654, 11377399, 15240094, 15987839]; ALDH3B1 [PMID 2296157, 2440048, 6487654, 11377399, 15240094, 15987839]; ALDH3B2 [PMID 2296157, 2440048, 6487654, 11377399, 15240094, 15987839]; ALDH7A1 [PMID 2296157, 2440048, 6487654, 11377399, 15240094, 15987839]; ALDH9A1 [PMID 2296157, 2440048, 6487654, 11377399, 15240094, 15987839]; APRT [PMID 6014, 20958, 2440048, 4383524, 4391087, 7107625 and 6 more]; CAD [PMID 5635456, 6469715, 10347152, 14635115]; CTH [PMID 10108, 21765, 6461656, 10727430, 15189131, 19261609 and 1 more]; CYB5D1 [PMID 2440048, 11377399, 15240094, 18831974]; GOT1 [PMID 7054184, 7113743, 15189131]; GPT [PMID 1931970, 2440048, 11377399, 11863375, 15240094]; GPT2 [PMID 2440048, 11377399, 11863375, 15240094]; HPRT1 [PMID 6014, 20958, 2440048, 4383524, 4391087, 7107625 and 6 more]; LDHD [PMID 2440048, 11377399, 11955284, 12127981, 15240094]; ME1 [PMID 1935931, 1993674, 1996957, 2440048, 3435492, 7757881 and 10 more]; MPST [PMID 2440048, 4828222, 11377399, 15240094, 16107337]; NME1 [PMID 2440048, 8967971, 10585400, 11377399, 15240094]; NME1-NME2 [PMID 2440048, 8967971, 10585400, 11377399, 15240094]; NME2 [PMID 2440048, 8967971, 10585400, 11377399, 15240094]; NME3 [PMID 2440048, 8967971, 10585400, 11377399, 15240094]; NME4 [PMID 2440048, 8967971, 10585400, 11377399, 15240094].
LDHAL6A catalyses a step that follows the step catalysed by NME5 [PMID 2440048, 8967971, 10585400, 11377399, 15240094]; NME6 [PMID 2440048, 8967971, 10585400, 11377399, 15240094]; NME7 [PMID 2440048, 8967971, 10585400, 11377399, 15240094]; PKLR [PMID 1896471, 1996957, 2040271, 2440048, 3126495, 3435492 and 12 more]; PKM [PMID 1854723, 1896471, 1996957, 2040271, 2440048, 3126495 and 13 more]; SDS [PMID 10108, 21765, 12361482, 18342636]; SLC16A3 [PMID 10108, 21765, 2440048, 7835905, 8476015, 9425115 and 11 more]; SLC16A7 [PMID 10108, 21765, 2440048, 7835905, 8476015, 9425115 and 12 more]; SLC16A8 [PMID 2440048, 7835905, 8476015, 9425115, 9508842, 9649795 and 9 more]; SLC7A6 [PMID 2440048, 11377399, 12739169, 15240094]; SLC7A9 [PMID 10108, 21765, 2440048, 11377399, 12739169, 15240094]; TMEM54 [PMID 2440048, 11377399, 15240094].
LDHAL6A catalyses a step that precedes the step catalysed by APRT [PMID 6014, 20958, 2440048, 4383524, 4391087, 7107625 and 6 more]; AQP9 [PMID 2440048, 9733774, 11377399, 12096044, 15240094, 16126913]; CAD [PMID 2440048, 6469715, 10347152, 11377399, 15240094]; CYB5D1 [PMID 2440048, 11377399, 15240094, 18831974]; GOT1 [PMID 7054184, 7113743, 15189131]; GPT [PMID 2440048, 11377399, 11863375, 15240094]; GPT2 [PMID 2440048, 11377399, 11863375, 15240094]; HPRT1 [PMID 6014, 20958, 2440048, 4383524, 4391087, 7107625 and 6 more]; LDHD [PMID 2440048, 11377399, 11955284, 12127981, 15240094]; MPST [PMID 4828222, 7054184]; NME1 [PMID 1296212, 2440048, 3003500, 4762917, 4797019, 4822504 and 6 more]; NME1-NME2 [PMID 1296212, 2440048, 3003500, 4762917, 4797019, 4822504 and 6 more]; NME2 [PMID 1296212, 2440048, 3003500, 4762917, 4797019, 4822504 and 6 more]; NME3 [PMID 1296212, 2440048, 3003500, 4762917, 4797019, 4822504 and 6 more]; NME4 [PMID 1296212, 2440048, 3003500, 4762917, 4797019, 4822504 and 6 more]; NME5 [PMID 1296212, 2440048, 3003500, 4762917, 4797019, 4822504 and 6 more]; NME6 [PMID 1296212, 2440048, 3003500, 4762917, 4797019, 4822504 and 6 more]; NME7 [PMID 1296212, 2440048, 3003500, 4762917, 4797019, 4822504 and 6 more]; PKLR [PMID 1296212, 2440048, 3003500, 4762917, 4797019, 4822504 and 6 more]; PKM [PMID 1296212, 2440048, 3003500, 4762917, 4797019, 4822504 and 6 more]; SLC16A3 [PMID 10108, 21765, 1996957, 2440048, 3435492, 7835905 and 18 more]; SLC16A7 [PMID 10108, 21765, 2440048, 7835905, 8476015, 9425115 and 12 more]; SLC16A8 [PMID 1996957, 2440048, 3435492, 7835905, 8476015, 9425115 and 16 more]; SLC7A6 [PMID 2440048, 11377399, 12739169, 15240094]; SLC7A9 [PMID 10108, 21765, 2440048, 11377399, 12739169, 15240094].
LDHAL6A controls consumption of (S)-lactate [PMID 2440048, 11377399, 15240094]; 2-hydroxybutyric acid [PMID 10108, 21765]; 2-oxobutanoate [PMID 10108, 21765]; 3-Mercapto-lactic acid [PMID 7054184]; 3-hydroxypyruvate [PMID 5635456, 14635115]; 3-mercaptopyruvate [PMID 7054184]; glyoxylate [PMID 9038835, 9604807, 9783918, 12768081]; pyruvate [PMID 1996957, 2440048, 3435492, 11276087, 11377399, 15240094 and 3 more].
LDHAL6A controls production of (S)-lactate [PMID 1996957, 2440048, 3435492, 11276087, 11377399, 15240094 and 3 more]; 2-hydroxybutyric acid [PMID 10108, 21765]; 2-oxobutanoate [PMID 10108, 21765]; 3-Mercapto-lactic acid [PMID 7054184]; 3-mercaptopyruvate [PMID 7054184]; glycerate [PMID 5635456, 14635115]; oxalate(2-) [PMID 9038835, 9604807, 9783918, 12768081]; pyruvate [PMID 2440048, 11377399, 15240094].